RABGGTB
Type: protein
Organism: Homo sapiens
Identifier: P53611
Protein name: Geranylgeranyl transferase type-2 subunit beta

Targets:
1. RABGGTB up-regulates the activity of RAB3A by lipidation. PMID 18532927
2. RABGGTB up-regulates the activity of RAB5A by lipidation. PMID 18532927